Automatic matches of the figure's words to Homo sapiens gene names (unchecked): MTOR, ATG3, ATG7, ULK1, ULK2, LZTR1, ATG101, ATG13, AMBRA1, ATG14, ATG10, ATG12, ATG5

Caption: Mechanism of autophagy in viral infection. (1) Induction of autophagy through interaction with autophagy proteins: EV71 3D, HBVX, RSV NS2, and HCV P7/NS5A proteins bind to Beclin1. Similarly, HIV Gag, HPIV3 M, and FMDV VP1 proteins interact with LC3. HCV NS4B forms a complex with Rab5 and Vps34, while NS5B interacts with ATG5 and ATG12 to initiate autophagy. (2) Modulation of autophagy signaling pathways for inducing autophagy: CA16, FMDV, EV71, SARS-CoV-2, RV, ZIKV, and other viruses activate autophagy by inhibiting the PI3K/AKT/mTOR pathway. VP3/3C EBV, CVB3, and SVV proteins activate autophagy through the ERK pathway. SVV VP1 protein induces autophagy through the AKT-AMPK-mTOR pathway. (3) Induction of autophagy through ER stress: HCV, FMDV, NDV, and EMCV trigger cell autophagy by inducing ER stress. (4) Viral inhibition of autophagosome formation: KSHV, MHV-68, HSV-1, and γ-herpesviruses inhibit host autophagy by interacting with Beclin1. The vFLIP proteins of KSHV, MCV, and HVS inhibit autophagy by preventing Atg3 from binding and processing LC3. FMDV 3C protein cleaves the ATG5-ATG12 complex to suppress autophagy and promote virus replication. (5) Viruses block autophagosome–lysosome fusion: KSHV, EBV, HPIV3, and CVB3 prevent the fusion of autophagosomes with lysosomes, a strategy that favors viral replication.
Paper: Autophagy and Inflammation: Regulatory Roles in Viral Infections. Li Chen, et al. Biomolecules. 2023 Oct;13(10):1454. PMC10604974, F2
Pathway figure: Autophagy in viral infection
